RPN7 (SGD:S000006312)
Organism: Saccharomyces cerevisiae S288C
Type: Gene Ontology causal activity model

Annotated activities:
- RPN7 acts in ubiquitin-dependent protein catabolic process [PMID 8982460]
- RPN7 has structural molecule activity [PMID 15102831]
Other statements:
- RPN7 (located in nucleus) [PMID 19446323]
- RPN7 (part of proteasome regulatory particle, lid subcomplex) [PMID 9741626]